(-)-cyatha-3,12-diene + reduced [NADPH--hemoprotein reductase] + O2 = erinacol + oxidized [NADPH--hemoprotein reductase] + H2O + H(+)
Rhea reaction RHEA:75555

Participants:
- (-)-cyatha-3,12-diene: CHEBI:193155; formula C20H32, charge 0; SMILES CC1=CC[C@]2(C)CC[C@@]3(C)CCC(C(C)C)=C3[C@H]2CC1
- reduced [NADPH--hemoprotein reductase]: GENERIC:11964; reactive part FMNH2 (CHEBI:57618)
- O2 [dioxygen]: CHEBI:15379; formula O2, charge 0; SMILES O=O
- erinacol: CHEBI:194345; formula C20H32O, charge 0; SMILES CC1=C[C@H](O)[C@]2(C)CC[C@@]3(C)CCC(C(C)C)=C3[C@H]2CC1
- oxidized [NADPH--hemoprotein reductase]: GENERIC:11965; reactive part FMN (CHEBI:58210)
- H2O [water]: CHEBI:15377; formula H2O, charge 0; SMILES O
- H(+) [hydron]: CHEBI:15378; formula H, charge 1; SMILES [H+]
Reaction SMILES (left to right): [H][C@]12CCC(C)=CC[C@]1(C)CC[C@@]1(C)CCC(C(C)C)=C12.CC1=C(C)C=C2C(=C1)NC1=C(NC(=O)NC1=O)N2C[C@H](O)[C@H](O)[C@H](O)COP(=O)([O-])[O-].O=O>>[H][C@]12CCC(C)=C[C@H](O)[C@]1(C)CC[C@@]1(C)CCC(C(C)C)=C12.CC1=C(C)C=C2C(=C1)/N=C1/C(=O)[N-]C(=O)N=C1N2C[C@H](O)[C@H](O)[C@H](O)COP(=O)([O-])[O-].[H]O[H].[H+]
Status: approved, chemically balanced.
Cross-references: MetaCyc RXN-23531

Enzymes curated in Swiss-Prot (1 proteins, 1 organisms):
- Hericium erinaceus (Lion's mane mushroom) (Hydnum erinaceus): eriI, Cytochrome P450 monooxyhenase eriI (A0A1V0QSE9; physiological direction left-to-right; experimental; PMID:31535864)

Literature: PMID:31535864
